Organism: Homo sapiens
Type: enzyme
Location: Cell membrane; Multi-pass membrane protein
General function: Involved in transmembrane transport
Specific function: Proton-linked monocarboxylate transporter. Catalyzes the rapid transport across the plasma membrane of many monocarboxylates such as lactate, pyruvate, branched-chain oxo acids derived from leucine, valine and isoleucine, and the ketone bodies acetoacetate, beta-hydroxybutyrate and acetate
Domains: MFS_1 (PF07690)

Associated metabolites:
Pyruvic acid (PMID 16604139)

Gene Ontology:
Process: establishment of localization; transport; transmembrane transport

References:
PMID 15489334, PMID 18669648, PMID 18691976, PMID 17081983, PMID 9425115

Protein: Monocarboxylate transporter 7 (gene SLC16A6, UniProt O15403, HMDBP01110, locus 17q24.2); also called MCT 6, MCT 7, Monocarboxylate transporter 6, Solute carrier family 16 member 6